RHEA:35559: menaquinone-7 + NADH + H(+) = menaquinol-7 + NAD(+)

Left side:
- menaquinone-7: CHEBI:44245; formula C46H64O2, charge 0; SMILES CC(C)=CCC/C(C)=C/CC/C(C)=C/CC/C(C)=C/CC/C(C)=C/CC/C(C)=C/CC/C(C)=C/CC1=C(C)C(=O)c2ccccc2C1=O
- NADH [NADH(2−)]: CHEBI:57945; formula C21H27N7O14P2, charge -2; SMILES NC(=O)C1=CN([C@@H]2O[C@H](COP(=O)([O-])OP(=O)([O-])OC[C@H]3O[C@@H](n4cnc5c(N)ncnc54)[C@H](O)[C@@H]3O)[C@@H](O)[C@H]2O)C=CC1
- H(+) [hydron]: CHEBI:15378; formula H, charge 1; SMILES [H+]
Right side:
- menaquinol-7: CHEBI:64834; formula C46H66O2, charge 0; SMILES CC(C)=CCC/C(C)=C/CC/C(C)=C/CC/C(C)=C/CC/C(C)=C/CC/C(C)=C/CC/C(C)=C/Cc1c(C)c(O)c2ccccc2c1O
- NAD(+) [NAD(1−)]: CHEBI:57540; formula C21H26N7O14P2, charge -1; SMILES NC(=O)c1ccc[n+]([C@@H]2O[C@H](COP(=O)([O-])OP(=O)([O-])OC[C@H]3O[C@@H](n4cnc5c(N)ncnc54)[C@H](O)[C@@H]3O)[C@@H](O)[C@H]2O)c1
Reaction SMILES (left to right): CC(C)=CCC/C(C)=C/CC/C(C)=C/CC/C(C)=C/CC/C(C)=C/CC/C(C)=C/CC/C(C)=C/C/C1=C(\C)C(=O)C2=C(C=CC=C2)C1=O.NC(=O)C1=CN([C@@H]2O[C@H](COP(=O)([O-])OP(=O)([O-])OC[C@H]3O[C@@H](N4C=NC5=C4N=CN=C5N)[C@H](O)[C@@H]3O)[C@@H](O)[C@H]2O)C=CC1.[H+]>>CC(C)=CCC/C(C)=C/CC/C(C)=C/CC/C(C)=C/CC/C(C)=C/CC/C(C)=C/CC/C(C)=C/CC1=C(O)C2=CC=CC=C2C(O)=C1C.NC(=O)C1=CC=C[N+]([C@@H]2O[C@H](COP(=O)([O-])OP(=O)([O-])OC[C@H]3O[C@@H](N4C=NC5=C4N=CN=C5N)[C@H](O)[C@@H]3O)[C@@H](O)[C@H]2O)=C1
Status: approved, chemically balanced.
Gene Ontology function: GO:0103036 NADH dehydrogenase (menaquinone) (non-electrogenic) activity
Specific form of: a menaquinone + NADH + H(+) = a menaquinol + NAD(+) (RHEA:29235)

Literature: PMID:17015645, PMID:7022156
